20 reactions in ModelSEED biochemistry, ordered through shared intermediates.

1. 2-phospho-D-glycerate hydro-lyase (phosphoenolpyruvate-forming) (rxn00459): 2-Phospho-D-glycerate <=> H2O + Phosphoenolpyruvate. EC 4.2.1.11; dG'0 -0.8 +/- 0.3 kcal/mol (openTECR)
2. ATP:pyruvate,water phosphotransferase (rxn00147): H2O + ATP + Pyruvate <=> Phosphate + AMP + Phosphoenolpyruvate + 2 H+. EC 2.7.9.2; dG'0 -2.5 +/- 0.0 kcal/mol (openTECR)
3. ATP:pyruvate 2-O-phosphotransferase (rxn00148): ATP + Pyruvate <=> ADP + Phosphoenolpyruvate + H+. EC 2.7.1.40; dG'0 4.7 +/- 1.1 kcal/mol (openTECR)
4. D-glucose-6-phosphate:NADP+ 1-oxidoreductase (rxn00604): NADP + D-glucose-6-phosphate <=> NADPH + H+ + 6-phospho-D-glucono-1-5-lactone. EC 1.1.1.363, 1.1.1.49; dG'0 -1.0 +/- 1.1 kcal/mol (openTECR)
5. 6-Phospho-D-glucono-1,5-lactone lactonohydrolase (rxn01476): H2O + 6-phospho-D-glucono-1-5-lactone => H+ + 6-Phospho-D-gluconate. EC 3.1.1.31; dG'0 -5.3 +/- 0.4 kcal/mol (eQuilibrator)
6. 6-Phospho-D-gluconate hydro-lyase(2-dehydro-3-deoxy-6-phospho-D-gluconate-forming) (rxn01477): 6-Phospho-D-gluconate => H2O + 2-Keto-3-deoxy-6-phosphogluconate. EC 4.2.1.12; dG'0 -9.3 +/- 0.7 kcal/mol (eQuilibrator)
7. 2-dehydro-3-deoxy-D-gluconate-6-phosphate D-glyceraldehyde-3-phosphate-lyase (rxn03884): 2-Keto-3-deoxy-6-phosphogluconate <=> Pyruvate + Glyceraldehyde3-phosphate. EC 4.1.2.-, 4.1.2.14; dG'0 3.9 +/- 0.1 kcal/mol (openTECR)
8. D-glyceraldehyde-3-phosphate aldose-ketose-isomerase (rxn00747): Glyceraldehyde3-phosphate <=> Glycerone-phosphate. EC 5.3.1.1; dG'0 -1.9 +/- 0.1 kcal/mol (openTECR)
9. beta-D-fructose-1,6-bisphosphate D-glyceraldehyde-3-phosphate-lyase (glycerone-phosphate-forming) (rxn15116): beta-D-Fructose 1,6-bisphosphate <=> Glycerone-phosphate + Glyceraldehyde3-phosphate. EC 4.1.2.13; dG'0 5.6 +/- 0.5 kcal/mol (openTECR)
10. D-glyceraldehyde-3-phosphate:NAD+ oxidoreductase (phosphorylating) (rxn00781): NAD + Phosphate + Glyceraldehyde3-phosphate <=> NADH + H+ + 1,3-Bisphospho-D-glycerate. EC 1.2.1.12, 1.2.1.59; dG'0 0.5 +/- 0.6 kcal/mol (openTECR)
11. ATP:3-phospho-D-glycerate 1-phosphotransferase (rxn01100): ATP + 3-Phosphoglycerate <=> ADP + 1,3-Bisphospho-D-glycerate. EC 2.7.2.3; dG'0 4.9 +/- 0.3 kcal/mol (openTECR)
12. 2-Phospho-D-glycerate 2,3-phosphomutase (rxn01106): 2-Phospho-D-glycerate <=> 3-Phosphoglycerate. EC 5.4.2.1, 5.4.2.11, 5.4.2.12; dG'0 -1.4 +/- 0.2 kcal/mol (openTECR)
13. beta-D-Glucose-6-phosphate:NADP+ 1-oxoreductase (rxn01975): NADP + beta-D-Glucose 6-phosphate <=> NADPH + H+ + 6-phospho-D-glucono-1-5-lactone. EC 1.1.1.49; dG'0 -1.0 +/- 1.1 kcal/mol (openTECR)
14. beta-D-Glucose 6-phosphate ketol-isomerase (rxn02380): beta-D-Glucose 6-phosphate <=> D-fructose-6-phosphate. EC 5.3.1.9; dG'0 0.7 +/- 0.3 kcal/mol (openTECR)
15. glucose-6-phosphate isomerase (rxn20522): beta-D-Glucose 6-phosphate <=> beta-D-Fructose 6-phosphate. EC 5.3.1.9; dG'0 0.7 +/- 0.3 kcal/mol (openTECR)
16. ATP:D-fructose-6-phosphate 1-phosphotransferase (rxn15493): ATP + beta-D-Fructose 6-phosphate <=> ADP + H+ + beta-D-Fructose 1,6-bisphosphate. EC 2.7.1.11; dG'0 -4.7 +/- 0.7 kcal/mol (openTECR)
17. beta-D-Fructose 1,6-bisphosphate 1-phosphohydrolase (rxn15494): H2O + beta-D-Fructose 1,6-bisphosphate <=> Phosphate + beta-D-Fructose 6-phosphate. EC 3.1.3.11; dG'0 -2.7 +/- 1.1 kcal/mol (openTECR)
18. Glucose 6 Phosphate Isomerase (rxn33838): D-glucose-6-phosphate <=> beta-D-Fructose 6-phosphate. EC 5.3.1.9; dG'0 0.7 +/- 0.3 kcal/mol (openTECR)
19. unnamed reaction (rxn41481): Phosphate + AMP + 2 H+ => H2O + ATP + Pyruvate. EC 2.7.9.2; dG'0 -286.3 +/- 1.5 kcal/mol (dGPredictor)
20. unnamed reaction (rxn47178): ADP + H+ => ATP + Pyruvate. dG'0 -293.0 +/- 1.5 kcal/mol (dGPredictor)

The MetaCyc pathway above is superpathway of glycolysis and the Entner-Doudoroff pathway.
Classes: Sugar Degradation; Carbohydrate Degradation; Generation of Precursor Metabolite and Energy; Degradation/Utilization/Assimilation
Contains: D-sorbitol biosynthesis I; Entner-Doudoroff pathway I; Entner-Doudoroff shunt; glycolysis I (from glucose 6-phosphate); glycolysis II (from fructose 6-phosphate)